Reaction: NADH (MNXM10) + 2 H(+) (MNXM1) + NH4(+) (MNXM729302) + L-1-piperideine-6-carboxylate (MNXM748) = L-lysine (MNXM1364268) + NAD(+) (MNXM8)
Mass and charge balanced.
Compounds:
- NADH (MNXM10; chebi:57945), C21H27N7O14P2, charge -2, SMILES NC(=O)C1=CN([C@@H]2O[C@H](COP(=O)([O-])OP(=O)([O-])OC[C@H]3O[C@@H](N4C=NC5=C4N=CN=C5N)[C@H](O)[C@@H]3O)[C@@H](O)[C@H]2O)C=CC1
- H(+) (MNXM1; mnx:PROTON), H, charge 1, SMILES [H+]
- NH4(+) (MNXM729302; chebi:28938), H4N, charge 1, SMILES [H][N+]([H])([H])[H]
- L-1-piperideine-6-carboxylate (MNXM748; chebi:58769), C6H8NO2, charge -1, SMILES O=C([O-])[C@@H]1CCCC=N1
- L-lysine (MNXM1364268; chebi:32551), C6H15N2O2, charge 1, SMILES [NH3+]CCCC[C@H]([NH3+])C(=O)[O-]
- NAD(+) (MNXM8; chebi:57540), C21H26N7O14P2, charge -1, SMILES NC(=O)C1=CC=C[N+]([C@@H]2O[C@H](COP(=O)([O-])OP(=O)([O-])OC[C@H]3O[C@@H](N4C=NC5=C4N=CN=C5N)[C@H](O)[C@@H]3O)[C@@H](O)[C@H]2O)=C1

The same reaction in each source database:
- KEGG: L-Lysine + NAD+ <=> (S)-2,3,4,5-Tetrahydropyridine-2-carboxylate + NADH + H+ + Ammonia
- MetaCyc: L-lysine + NAD+ => 2 H+ + 1-piperideine 6-carboxylate + NADH + ammonium
- Rhea: L-lysine + NAD(+) = L-1-piperideine-6-carboxylate + NH4(+) + NADH + 2 H(+)
- ModelSEED: NAD + L-Lysine = NADH + NH3 + 2 H+ + delta1-Piperideine-6-L-carboxylate
- ModelSEED: NAD + L-Lysine = NADH + 2 H+ + delta1-Piperideine-6-L-carboxylate + NH4+

Names: L-lysine:NAD+ 6-oxidoreductase (deaminating); LysDH; L-lysine 6-dehydrogenase; L-lysine epsilon-dehydrogenase; LYSINE-6-DEHYDROGENASE-RXN.c; lysine 6-dehydrogenase
EC numbers: 1.4.1.18 (lysine 6-dehydrogenase)
Source identifiers: KEGG R10054, MetaCyc LYSINE-6-DEHYDROGENASE-RXN, Rhea 12408, ModelSEED rxn20059, ModelSEED rxn43463
MetaNetX MNXR113437
